Automatic matches of the figure's words to Homo sapiens gene names (unchecked): CASP8, CASP7, BID, CASP9, TNFSF10, CASP10, CASP12, CASP6, TNFRSF10B, CASP1, FADD, CASP14, CASP5, CFLAR, TNFRSF10A, CASP4, CASP3, CASP2

Caption: After entry of ciglitazone into the cell (purple arrow), it increases DR4/DR5 as well as TRAIL expression (blue arrow) leading to the activation of the caspase cascade and thus to apoptosis (green arrow). Extrinsic and intrinsic apoptotic pathways are interconnected by the caspase 8-mediated cleavage of Bid (tBid, truncated Bid) induced by ciglitazone. The thiazolidinedione decreases HPV16 E6 viral oncoprotein (red arrow) reported to block TRAIL pathway (refs. 62, 63, red dotted arrow). Ciglitazone sensitizes tumour cells to TRAIL-dependent cell death through the downregulation of the caspase 8 inhibitor c-FLIP (red arrow).
Paper: Cell death and restoration of TRAIL-sensitivity by ciglitazone in resistant cervical cancer cells. Marie-Laure Plissonnier, et al. Oncotarget. 2017 Dec 8;8(64):107744-107762. PMC5746104, F9
Pathway figure: Cell death and restoration of TRAIL-sensitivity by ciglitazone in resistant cervical cancer cells
